Ortholog: multidrug efflux pump
KEGG ortholog K18138
Symbol: acrB, mexB, adeJ, smeE, mtrD, cmeB

Pathways:
  beta-Lactam resistance (map01501)
  Cationic antimicrobial peptide (CAMP) resistance (map01503)

Modules:
  Multidrug resistance, efflux pump MexAB-OprM (M00718)

Functional classification:
  KEGG Orthology (KO) > Brite Hierarchies > Protein families: signaling and cellular processes > Transporters
  KEGG Orthology (KO) > Brite Hierarchies > Protein families: signaling and cellular processes > Antimicrobial resistance genes
  Transporters > Other transporters > Electrochemical potential-driven transporters
  Antimicrobial resistance genes > Gene sets > Multipdrug resistance modules > Multidrug resistance, efflux pump MexAB-OprM

Genes in model organisms:
  Escherichia coli K-12 MG1655: acrB
  Pseudomonas aeruginosa PAO1: mexB, PA4375
  Synechocystis sp. PCC 6803: sll0142, slr0369, slr2131

Cross-references:
  COG: COG0841
  TC: 2.A.6.2

References:
  Li XZ et al. Role of mexA-mexB-oprM in antibiotic efflux in Pseudomonas aeruginosa. Antimicrob Agents Chemother 39:1948-53 (1995) PMID:8540696
  Eicher T et al. Structural and functional aspects of the multidrug efflux pump AcrB. Biol Chem 390:693-9 (2009) doi:10.1515/BC.2009.090
  Fernandez L and Hancock RE. Adaptive and mutational resistance: role of porins and efflux pumps in drug resistance. Clin Microbiol Rev 25:661-81 (2012) doi:10.1128/CMR.00043-12
